D-glucarate degradation in Acinetobacter baumannii (strain ATCC 17978 / DSM 105126 / CIP 53.77 / LMG 1025 / NCDC KC755 / 5377)

Class: Carbohydrate acid metabolism

Sub-pathway: 2,5-dioxopentanoate from D-glucarate
Step 2 of 2: Probable 5-dehydro-4-deoxyglucarate dehydratase, gene A1S_1101, UniProt A3M3N7, EC 4.2.1.41
  5-dehydro-4-deoxy-D-glucarate + H(+) = 2,5-dioxopentanoate + CO2 + H2O [RHEA:24608]
  Evidence for the pathway: by sequence model
